# periplasmic chaperone LolA (lolA, PA2614)

Organism: Pseudomonas aeruginosa PAO1
Location: Periplasmic
General function: protein folding, lipoprotein transport, lipoprotein localization to outer membrane
Specific function: lipoprotein transporter activity

## Gene Ontology
Component: periplasmic space
Function: lipoprotein transporter activity
Process: protein folding; lipoprotein transport; lipoprotein localization to outer membrane